SBML model, repository sybila/bn-ck-analysis: HCC1954 Breast Cell Line Long-term ErbB Network

Publication: PMID 24970389

Background Despite promising progress in targeted breast cancer therapy, drug resistance remains challenging. The monoclonal antibody drugs trastuzumab and pertuzumab as well as the small molecule inhibitor erlotinib were designed to prevent ErbB-2 and ErbB-1 receptor induced deregulated protein signalling, contributing to tumour progression. The oncogenic potential of ErbB receptors unfolds in case of overexpression or mutations. Dimerisation with other receptors allows to bypass pathway blockades. Our intention is to reconstruct the ErbB network to reveal resistance mechanisms. We used longitudinal proteomic data of ErbB receptors and downstream targets in the ErbB-2 amplified breast cancer cell lines BT474, SKBR3 and HCC1954 treated with erlotinib, trastuzumab or pertuzumab, alone or combined, up to 60 minutes and 30 hours, respectively. In a Boolean modelling approach, signalling networks were reconstructed based on these data in a cell line and time course specific manner, including prior literature knowledge. Finally, we simulated network response to inhibitor combinations to detect signalling nodes reflecting growth inhibition. Results The networks pointed to cell line specific activation patterns of the MAPK and PI3K pathway. In BT474, the PI3K signal route was favoured, while in SKBR3, novel edges highlighted MAPK signalling. In HCC1954, the inferred edges stimulated both pathways. For example, we uncovered feedback loops amplifying PI3K signalling, in line with the known trastuzumab resistance of this cell line. In the perturbation simulations on the short-term networks, we analysed ERK1/2, AKT and p70S6K. The results indicated a pathway specific drug response, driven by the type of growth factor stimulus. HCC1954 revealed an edgetic type of PIK3CA-mutation, contributing to trastuzumab inefficacy. Drug impact on the AKT and ERK1/2 signalling axes is mirrored by effects on RB and RPS6, relating to phenotypic events like cell growth or proliferation. Therefore, we additionally analysed RB and RPS6 in the long-term networks. Conclusions We derived protein interaction models for three breast cancer cell lines. Changes compared to the common reference network hint towards individual characteristics and potential drug resistance mechanisms. Simulation of perturbations were consistent with the experimental data, confirming our combined reverse and forward engineering approach as valuable for drug discovery and personalised medicine.

Compartments: extracellular; cytosol

Species
- trastuzumab [extracellular]: symbol S_1; fixed. Drug trastuzumab
- pertuzumab [extracellular]: symbol S_11; fixed. Drug pertuzumab
- erlotinib [extracellular]: symbol S_19; fixed. Drug erlotinib
- stimulus [extracellular]: symbol S_24; fixed. Stimulatory node for the models from the paper [1].
- RB [cytosol]: symbol S_2; initial 0; levels 0-1. Retinoblastoma 1 UniProt ID: P06400 Gene Name: RB1 Gene ID: 5925
- CyclinD1 [cytosol]: symbol S_3; initial 0; levels 0-1
- RPS6 [cytosol]: symbol S_4; initial 0; levels 0-1. 40S ribosomal protein S6 UniProt ID: P62753 Gene Name: RPS6 Gene ID: 6194
- BAX [cytosol]: symbol S_5; initial 0; levels 0-1. BAX represents BAX (or BAK) activation by insertion into the outer membrane of mitochondria and oligomerization [1]. BCL2-associated X protein [
- p70S6K [cytosol]: symbol S_6; initial 0; levels 0-1. Ribosomal protein S6 kinase, 70kDa, polypeptide 1 UniProt ID: P23443
- ERK1_2 [cytosol]: symbol S_7; initial 0; levels 0-1. Mitogen-activated protein kinase 3 (ERK1) UniProt ID: P27361 Gene Name: MAPK1 Gene ID: 55
- AKT [cytosol]: symbol S_8; initial 0; levels 0-1. v-akt murine thymoma viral oncogene homolog 1 [Homo sap
- PRAS [cytosol]: symbol S_9; initial 0; levels 0-1. Proline-rich AKT1 substrate 1 UniProt ID: Q96B36
- cJUN [cytosol]: symbol S_10; initial 0; levels 0-1. v-jun sarcoma virus 17 oncogene homolog UniProt ID: P05412 Gene Name: JUN Gene ID: 3725
- TSC2 [cytosol]: symbol S_12; initial 0; levels 0-1
- cRAF [cytosol]: symbol S_13; initial 0; levels 0-1. RAF proto-oncogene serine/threonine-protein kinase aka proto-oncogene c-RAF UniProt ID: P04049
- Nfkb [cytosol]: symbol S_14; initial 0; levels 0-1. nuclear factor of kappa light polypeptide gene enhancer in B-cells 1 & RELA
- ERBB3 [cytosol]: symbol S_15; initial 0; levels 0-1. v-erb-b2 erythroblastic leukemia viral oncogene homolog 3 (avian) Receptor tyrosine-protein kinase erbB-3
- PTEN [cytosol]: symbol S_16; initial 0; levels 0-1. PTEN = phosphatase and tensin homolog UniProt ID: P60484 Gene Name: PTEN Gene ID: 5
- GSKa_b [cytosol]: symbol S_17; initial 0; levels 0-1
- FOXO1_3a [cytosol]: symbol S_18; initial 0; levels 0-1. FoxO1 mutant 3a UniProt ID: Q12778 Gene Name: FoxO1 Gene ID: 2308
- ERBB2 [cytosol]: symbol S_20; initial 0; levels 0-1. v-erb-b2 erythroblastic leukemia viral oncogene homolog 2, neuro/glioblastoma derived oncogene homolog (avian)
- ERBB1 [cytosol]: symbol S_21; initial 0; levels 0-1. Epidermal growth factor receptor
- CyclinB1 [cytosol]: symbol S_22; initial 0; levels 0-1. G2/mitotic-specific cyclin-B1 UniProt ID: P14635
- p53 [cytosol]: symbol S_23; initial 0; levels 0-1. TP53 = tumor protein p53 UniProt ID: P04637 Gene Name: TP53 Gene ID: 7157
- p38 [cytosol]: symbol S_25; initial 0; levels 0-1. MAPK11 = mitogen-activated protein kinase 11 UniProt ID: Q15759 Gene Name: MAPK11

Logical rules
- RB [cytosol]: level 1 if S_23 = 1 and not (S_22 = 1) or S_2 = 1 and not (S_22 = 1); otherwise 0
   inputs: CyclinB1 [cytosol] (inhibits), RB [cytosol] (activates), p53 [cytosol] (activates)
   RB activates itself [1]. p53 activates Rb [1]. CyclinD1 inhib
- CyclinD1 [cytosol]: level 1 if S_10 = 1 or S_3 = 1 or S_6 = 1 or S_8 = 1 or S_7 = 1; otherwise 0
   inputs: AKT [cytosol] (activates), CyclinD1 [cytosol] (activates), p70S6K [cytosol] (activates), ERK1_2 [cytosol] (activates), cJUN [cytosol] (activates)
   Cyclin D self-regulates [1]. AKT activates CyclinD1 [1, 2, 3].
- RPS6 [cytosol]: level 1 if S_6 = 1 or S_4 = 1; otherwise 0
   inputs: RPS6 [cytosol] (activates), p70S6K [cytosol] (activates)
   RPS6 activates itself [1]. p70s6k activates RPS6 [1, 2].
- BAX [cytosol]: level 1 if S_5 = 1; otherwise 0
   inputs: BAX [cytosol] (activates)
   BAX activates itself [1].
- p70S6K [cytosol]: level 1 if S_7 = 1 and not (S_12 = 1 or S_9 = 1) or S_6 = 1 and not (S_12 = 1 or S_9 = 1); otherwise 0
   inputs: PRAS [cytosol] (inhibits), ERK1_2 [cytosol] (activates), p70S6K [cytosol] (activates), TSC2 [cytosol] (inhibits)
   p70s6k regulates itself [1]. ERK1_2 positively regulates p70s6k [1, 2]. PRA
- ERK1_2 [cytosol]: level 1 if S_7 = 1 or S_13 = 1 or S_21 = 1; otherwise 0
   inputs: ERBB1 [cytosol] (activates), ERK1_2 [cytosol] (activates), cRAF [cytosol] (activates)
   ERK1_2 positively regulates itself [1]. cRAF positively regulates ERK1_2 [1, 2, 3]. ErbB-1 drives activation of ERK1/2 [1]
- AKT [cytosol]: level 1 if S_22 = 1 and not (S_16 = 1) or S_21 = 1 and not (S_16 = 1) or S_20 = 1 and not (S_16 = 1) or S_15 = 1 and not (S_16 = 1) or S_8 = 1 and not (S_16 = 1); otherwise 0
   inputs: CyclinB1 [cytosol] (activates), ERBB2 [cytosol] (activates), AKT [cytosol] (activates), ERBB1 [cytosol] (activates), ERBB3 [cytosol] (activates), PTEN [cytosol] (inhibits)
   AKT positively regulates itself [1]. CyclinB1 positively regulates Akt [1].
- PRAS [cytosol]: level 1 if S_10 = 1 and not (S_8 = 1) or S_9 = 1 and not (S_8 = 1); otherwise 0
   inputs: AKT [cytosol] (inhibits), PRAS [cytosol] (activates), cJUN [cytosol] (activates)
   PRAS positively regulates itself [1]. cJUN activates PRAS [1].
- cJUN [cytosol]: level 1 if S_10 = 1 and not (S_17 = 1); otherwise 0
   inputs: GSKa_b [cytosol] (inhibits), cJUN [cytosol] (activates)
   cJUN activates itself [1]. GSK3a_b inhibits cJUN [1, 2].
- TSC2 [cytosol]: level 1 if S_12 = 1 and not (S_17 = 1 or S_8 = 1 or S_7 = 1) or S_2 = 1 and not (S_17 = 1 or S_8 = 1 or S_7 = 1); otherwise 0
   inputs: RB [cytosol] (activates), AKT [cytosol] (inhibits), GSKa_b [cytosol] (inhibits), ERK1_2 [cytosol] (inhibits), TSC2 [cytosol] (activates)
   TSC2 positively regulates itself [1]. RB positively regulates TSC2 [1]. GSK3a_b inhibits TSC2 [1, 2].
- cRAF [cytosol]: level 1 if S_20 = 1 and not (S_7 = 1) or S_13 = 1 and not (S_7 = 1) or S_21 = 1 and not (S_7 = 1); otherwise 0
   inputs: ERBB2 [cytosol] (activates), ERBB1 [cytosol] (activates), ERK1_2 [cytosol] (inhibits), cRAF [cytosol] (activates)
   cRAF activates itself [1]. ERBB1 activates cRAF [1, 3, 4]. ERBB2 activates cRAF [1, 3, 4, 5]. ERK1_2 inhibits cRAF [1, 2].
- Nfkb [cytosol]: level 1 if S_14 = 1; otherwise 0
   inputs: Nfkb [cytosol] (activates)
   Nfkb positively regulates itself [1].
- ERBB3 [cytosol]: level 1 if S_4 = 1 and not (S_19 = 1 or S_11 = 1) or S_24 = 1 and not (S_19 = 1 or S_11 = 1) or S_15 = 1 and not (S_19 = 1 or S_11 = 1); otherwise 0
   inputs: erlotinib [extracellular] (inhibits), pertuzumab [extracellular] (inhibits), RPS6 [cytosol] (activates), ERBB3 [cytosol] (activates), stimulus [extracellular] (activates)
   ERBB3 positively regulates itself [1]. Stimulus positively regulates ERBB3 [1]. RPS6 positively regulates ERBB3 [1]. Erlotinib inhibits ERBB3 [1, 2, 3]. Pertuzumab inhibits ERBB3 [1, 4].
- PTEN [cytosol]: level 1 if S_13 = 1 and not (S_17 = 1) or S_16 = 1 and not (S_17 = 1); otherwise 0
   inputs: GSKa_b [cytosol] (inhibits), cRAF [cytosol] (activates), PTEN [cytosol] (activates)
   PTEN positively regulates itself [1]. cRAF activates PTEN [1]. GSK3a_b inhibits PTEN [1, 2].
- GSKa_b [cytosol]: level 1 if S_23 = 1 or S_17 = 1; otherwise 0
   inputs: GSKa_b [cytosol] (activates), p53 [cytosol] (activates)
   GSK3a_b self-regulates [1]. p53 activates GSK3a_b [1, 2]
- FOXO1_3a [cytosol]: level 1 if S_18 = 1 and not (S_8 = 1); otherwise 0
   inputs: AKT [cytosol] (inhibits), FOXO1_3a [cytosol] (activates)
   FoxO1_3a self-regulates [1]. AKT inhibits FoxO1_3a [1, 2, 3].
- ERBB2 [cytosol]: level 1 if S_20 = 1 and not (S_11 = 1 or S_1 = 1 or S_19 = 1) or S_24 = 1 and not (S_11 = 1 or S_1 = 1 or S_19 = 1); otherwise 0
   inputs: ERBB2 [cytosol] (activates), erlotinib [extracellular] (inhibits), pertuzumab [extracellular] (inhibits), trastuzumab [extracellular] (inhibits), stimulus [extracellular] (activates)
   ERBB2 positively regulates itself [1]. Stimulus positively regulates ERBB2 [1]. Erlotinib inhibits ERBB2 [1, 2, 3]. Pertuzumab inhibits ERBB2 [1, 4]. Trastuzumab inhibits ERBB2 [1, 4].
- ERBB1 [cytosol]: level 1 if S_10 = 1 and not (S_19 = 1 or S_11 = 1) or S_24 = 1 and not (S_19 = 1 or S_11 = 1) or S_21 = 1 and not (S_19 = 1 or S_11 = 1) or S_15 = 1 and not (S_19 = 1 or S_11 = 1); otherwise 0
   inputs: erlotinib [extracellular] (inhibits), pertuzumab [extracellular] (inhibits), ERBB1 [cytosol] (activates), ERBB3 [cytosol] (activates), stimulus [extracellular] (activates), cJUN [cytosol] (activates)
   ERBB1 positively regulates itself [1]. cJUN positively regulates ERBB1 [1]. ErbB3
- CyclinB1 [cytosol]: level 1 if S_22 = 1 and not (S_23 = 1); otherwise 0
   inputs: CyclinB1 [cytosol] (activates), p53 [cytosol] (inhibits)
   Cyclin B1 self-activates [1]. p53 inhibits CyclinB1 [1, 2].
- p53 [cytosol]: level 1 if S_2 = 1 or S_23 = 1 or S_22 = 1 or S_25 = 1; otherwise 0
   inputs: RB [cytosol] (activates), CyclinB1 [cytosol] (activates), p53 [cytosol] (activates), p38 [cytosol] (activates)
   CyclinB1 activates p53 [1, 2]. p38activates p53 [1, 3].
- p38 [cytosol]: level 1 if S_8 = 1 or S_25 = 1; otherwise 0
   inputs: AKT [cytosol] (activates), p38 [cytosol] (activates)
   p38 positively regulates itself [1]. AKT activates p38 [1, 2]